Regulator: MIS18A (MIS18 kinetochore protein A)
Species: Homo sapiens
Database: CollecTRI2
Regulator class: candidate transcription cofactor
Content: signed links from curated resources and from text mining of abstracts (ExTRI2); counts in brackets are statements of an increase or a decrease

Repressed targets (1):
- GLS (glutaminase): ExTRI2; PMID 35366902

Targets with no sign in the literature, given a positive sign by the database's default rules (1):
- YTHDF1 (YTH N6-methyladenosine RNA binding protein F1): ExTRI2; PMID 35366902
